Increase, Oxidative DNA damage
Key event 1634, AOP-Wiki

Level of organisation: Molecular
Cell type: eukaryotic cell
Organ: organ
Component: process regulation of response to reactive oxygen species (GO:1901031), object reactive oxygen species (CHEBI:26523), action occurrence
Upstream events: Increase, Reactive oxygen species; Increase, Oxidative Stress; Deposition of Energy
Downstream events: Inadequate DNA repair; Increase, DNA strand breaks; Increase, Mutations; Increase, Follicular atresia; Increase, Oocyte apoptosis; Increase, DNA double-strand breaks
Taxa (evidence): human and other cells in culture (moderate), yeast (low), mouse (high), rat (low), bovine (low), human (high), rabbit (low)
Life stages: All life stages (high)
Sex: Unspecific (moderate)

Part of:
- Oxidative DNA damage leading to chromosomal aberrations and mutations (AOP 296, as molecular initiating event)
- Deposition of energy leading to population decline via DNA oxidation and follicular atresia (AOP 299, as key event)
- Deposition of energy leading to population decline via DNA oxidation and oocyte apoptosis (AOP 311, as key event)
- Increase in reactive oxygen species leading to growth inhibition via oxidative DNA damage and cell cycle disruption (AOP 324, as key event)
- Increase in reactive oxygen species leading to growth inhibition via oxidative DNA damage and cell death (AOP 325, as key event)
- Excessive reactive oxygen species production leading to mortality (4) (AOP 330, as key event)
- Deposition of energy leading to occurrence of cataracts (AOP 478, as key event)
- Excessive reactive oxygen species leading to growth inhibition via oxidative DNA damage (AOP 602, as key event)

How it works:
The nitrogenous bases of DNA are susceptible to oxidation in the presence of oxidizing agents. Oxidative adducts form mainly on C5 and to a lesser degree on C6 of thymine and cytosine, and on C8 of guanine and adenine. Guanine is most prone to oxidation due to its low oxidation potential (Jovanovic and Simic, 1986). Indeed, 8-oxo-2’-deoxyguanosine (8-oxodG)/8-hydroxy-2’-deoxyguanosine (8-OHdG) is the most abundant and well-studied oxidative DNA lesion in the cell (Swenberg et al., 2011). It causes an A(anti):8-oxo-G(syn) mispair instead of the normal C(anti):8-oxo-G(syn) pair. This pairing does not cause large structural changes to the DNA backbone, and therefore remains undetected by the polymerase’s proofreading mechanism. Consequently, one of the daughter strands will have an AT pair instead of the correct GC pair after replication (Markkanen, 2017).
Formamidopyrimidine lesions on guanine and adenine (FaPyG and FaPyA), 8-hydroxy-2'-deoxyadenine (8-oxodA), and thymidine glycol (Tg) are other common oxidative lesions. We refer the reader to reviews on this topic to see the full set of potential oxidative DNA lesions (Whitaker et al., 2017). Oxidative DNA lesions are present in the cell at a steady state due to endogenous redox processes (Swenberg et al., 2010). Under normal conditions, cells are able to withstand the baseline level of oxidized bases through efficient repair and regulation of free radicals in the cell. However, direct chemical insult from specific compounds, exposure to various forms of radiation, or induction of reactive oxygen species (ROS) from the reduction of endogenous molecules, as well as through the release of inflammatory cell-derived oxidants, can lead to increased DNA oxidation, a state known as oxidative stress (Turner et al., 2002; Schoenfeld et al., 2012; Tangvarasittichai and Tangvarasittichai, 2019). It is worth noting that ROS must be generated near the DNA to cause damage, otherwise, if ROS was produced more distantly, then it can be removed by the cell (Nilsson & Liu, 2020). Furthermore, although cells do possess repair mechanisms to deal with oxidative DNA damage, sometimes the repair intermediates can interfere with genome function or decrease stability of the genome. This creates a balancing act between when it is best to repair damage and when it is best to leave it (Poetsch, 2020a).
This KE describes an increase in oxidative lesions of a broad spectrum (ie. superoxide radical (O2•−), hydroxyl radical (OH), peroxyl radical (RO22), single oxygen (1O2 ) in the nuclear DNA above the steady-state level. Oxidative DNA damage can occur in any cell type with nuclear DNA under oxidative stress.

How it is measured or detected:
Relative Quantification of Oxidative DNA Lesions
- Comet assay (single cell gel electrophoresis) with Fpg and hOGG1 modifications (Smith et al., 2006; Platel et al., 2011)
- Oxoguanine glycosylase (hOGG1) and formamidopyrimidine-DNA glycosylase (Fpg) are base excision repair (BER) enzymes in eukaryotic and prokaryotic cells, respectively
- Both enzymes are bi-functional; the glycosylase function cleaves the glycosidic bond between the ribose and the oxidized base, giving rise to an abasic site, and the apurinic/apymidinic (AP) site lyase function cleaves the phosphodiester bond via β-elimination reaction and creates a single strand break
- Treatment of DNA with either enzyme prior to performing the electrophoresis step of the comet assay allows detection of oxidative lesions by measuring the increase in comet tail length when compared against untreated samples.
- Enzyme-linked immunosorbant assay (ELISA) (Dizdaroglu et al., 2002; Breton et al., 2003; Xu et al., 2008; Zhao et al. 2017)
- 8-oxodG can be detected using immunoassays, such as ELISA, that use antibodies against 8-oxodG lesions. It has been noted that immunodetection of 8-oxodG can be interfered by certain compounds in biological samples.
Absolute Quantification of Oxidative DNA Lesions
- Quantification of 8-oxodG using HPLC-EC (Breton et al., 2003; Chepelev et al., 2015)
- 8-oxodG can be separated from digested DNA and precisely quantified using high performance liquid chromatography (HPLC) with electrochemical detection
- Mass spectrometry LC-MRM/MS (Mangal et al., 2009)
- Liquid chromatography can also be coupled with multiple reaction monitoring/ mass spectrometry to detect and quantify oxidative lesions. Correlation between lesions measured by hOGG1-modified comet assay and LC-MS has been reported
Gas chromatography-mass spectrometry (GC-MS)
- DNA is hydrolyzed to release either free bases or nucleosides and then undergoes derivatization in order to increase their volatility. Finally, samples run through a gas chromatograph and then a mass spectrometer. The mass spectrometer results are used to determine oxidative DNA damage by identifying modified bases or nucleosides (Dizdaroglu, 1994).
Sequencing assays
- Various markers are used to detect and highlight sites of DNA damage; the result is then processed and sequenced. This category encompasses a wide range of assays such as snAP-seq, OGG1-AP-seq, oxiDIP-seq, OG-seq, and click-code-seq (Yun et al., 2017; Wu et al., 2018; Amente et al., 2019; Poetsch, 2020b).
- We note that other types of oxidative lesions can be quantified using the methods described above.
Update - non-endorsed (by You Song, 02/09/2026)
ToxCast/Tox21 assays (invitrodb v4.3): ATG_p53_CIS; LTEA_HepaRG_GADD45A; TOX21_p53_BLA_*_ratio; TOX21_p53_BLA_ms_human_ratio; TOX21_p53_BLA_ms_rat_ratio

Taxonomic applicability:
Taxonomic applicability: Theoretically, DNA oxidation can occur in any cell type, in any organism. Oxidative DNA lesions have been measured in mammalian cells (human, mouse, calf, rat) in vitro and in vivo, and in prokaryotes.
Life stage applicability: This key event is not life stage specific (Mesa & Bassnett, 2013; Suman et al., 2019).
Sex applicability: This key event is not sex specific (Mesa & Bassnett, 2013).
Evidence for Perturbation by Prototypic Stressor: H2O2 and KBrO3 – A concentration-dependent increase in oxidative lesions was observed in both Fpg- and hOGG1-modified comet assays of TK6 cells treated with increasing concentrations of glucose oxidase (an enzyme that generates H2O2) and potassium bromate for 4 h (Platel et al., 2011).
Evidence indicates that oxidative DNA damage is also induced by X-rays (Bahia et al., 2018), 60Co γ-rays, 12C ions, α particles, electrons (Georgakilas, 2013), UVB (Mesa and Bassnett, 2013), γ-rays, 56Fe ions (Datta et al., 2012), and protons (Suman et al., 2019).

References:
Amente, S. et al. (2019), “Genome-wide mapping of 8-oxo-7,8-dihydro-2’-deoxyguanosine reveals accumulation of oxidatively-generated damage at DNA replication origins within transcribed long genes of mammalian cells”, Nucleic Acids Research 2019, Vol. 47/1, Oxford University Press, England, https://doi.org/10.1093/nar/gky1152
Bahia, S. et al. (2018), “Oxidative and nitrative stress-related changes in human lens epithelial cells following exposure to X-rays”, International journal of radiation biology, Vol. 94/4, England, https://doi.org/10.1080/09553002.2018.1439194
Breton J, Sichel F, Bainchini F, Prevost V. (2003). Measurement of 8-Hydroxy-2′-Deoxyguanosine by a Commercially Available ELISA Test: Comparison with HPLC/Electrochemical Detection in Calf Thymus DNA and Determination in Human Serum. Anal Lett 36:123-134.
Cabrera, M. P., R. Chihuailaf and F. Wittwer Menge (2011), “Antioxidants and the integrity of ocular tissues”, Veterinary medicine international, Vol. 2011, SAGE-Hindawi Access to Research, United States, https://doi.org/10.4061/2011/905153
Cadet, J. et al. (2012), “Oxidatively generated complex DNA damage: tandem and clustered lesions”, Cancer letters, Vol. 327/1, Elsevier Ireland Ltd, Ireland. https://doi.org/10.1016/j.canlet.2012.04.005
Chepelev N, Kennedy D, Gagne R, White T, Long A, Yauk C, White P. (2015). HPLC Measurement of the DNA Oxidation Biomarker, 8-oxo-7,8-dihydro-2'-deoxyguanosine, in Cultured Cells and Animal Tissues. Journal of Visualized Experiments 102:e52697.
Collins, A. R. (2014), “Measuring oxidative damage to DNA and its repair with the comet assay”, Biochimica et biophysica acta. General subjects, Vol. 1840/2, Elsevier B.V., https://doi.org/10.1016/j.bbagen.2013.04.022
Datta, K. et al. (2012), “Exposure to heavy ion radiation induces persistent oxidative stress in mouse intestive”, PloS One, Vol. 7/8, Public Library of Science, United States, https://doi.org/10.1371/journal.pone.0042224
Dizdaroglu, M. (1994), “Chemical determination of oxidative DNA damage by gas chromatography-mass spectrometry”, Methods in Enzymology, Vol. 234, Elsevier Science & Technology, United States, https://doi.org/ 10.1016/0076-6879(94)34072-2
Dizdaroglu, M. et al. (2002), “Free radical-induced damage to DNA : mechanisms and measurement”, Free radical biology & medicine, Vol. 32/11, United States, pp. 1102-1115
Eaton, J. W. (1995), “UV-mediated cataractogenesis: a radical perspective”, Documenta ophthalmologica, Vol. 88/3-4, Springer, Dordrecht, https://doi.org/10.1007/BF01203677
Fletcher, A. E. (2010), “Free radicals, antioxidants and eye diseases: evidence from epidemiological studies on cataract and age-related macular degeneration”, Ophthalmic Research, Vol. 44/3, Karger international, Basel, https://doi.org/10.1159/000316476
Georgakilas, A. G et al. (2013), “Induction and repair of clustered DNA lesions: what do we know so far?”, Radiation Research, Vol. 180/1, The Radiation Research Society, United States, https://doi.org/10.1667/RR3041.1
Jose, D. et al. (2009). “Spectroscopic studies of position-specific DNA “breathing” fluctuations at replication forks and primer-template junctions”, Proceedings of the National Academy of Sciences of the United States of America, Vol. 106/11, https://doi.org/10.1073/pnas.0900803106
Jovanovic S, Simic M. (1986). One-electron redox potential of purines and pyrimidines. J Phys Chem 90:974-978.
Kruk, J., K. Kubasik-Kladna and H. Y. Aboul-Enein (2015), “The role oxidative stress in the pathogenesis of eye diseases: current status and a dual role of physical activity”, Mini-reviews in medicinal chemistry, Vol. 16/3, Bentham Science Publishers Ltd, Netherlands, https://doi.org/10.2174/1389557516666151120114605
Lee, J. et al. (2004), “Reactive oxygen species, aging, and antioxidative nutraceuticals”, Comprehensive reviews in food science and food safety, Vol. 3/1, Blackwell Publishing Ltd, Oxford, https://doi.org/10.1111/j.1541-4337.2004.tb00058.x
Mangal D, Vudathala D, Park J, Lee S, Penning T, Blair I. (2009). Analysis of 7,8-Dihydro-8-oxo-2′-deoxyguanosine in Cellular DNA during Oxidative Stress. Chem Res Toxicol 22:788-797.
Markkanen, E. (2017), “Not breathing is not an option: How to deal with oxidative DNA damage”, DNA repair, Vol. 59, Elsevier B.V., Netherlands, https://doi.org/10.1016/j.dnarep.2017.09.007
Mesa, R. and S. Bassnett (2013), “UV-B induced DNA damage and repair in the mouse lens”, Investigative ophthalmology & visual science, Vol. 54/10, the Association for Research in Vision and Ophthalmology, United States, https://doi.org/10.1167/iovs.13-12644
Nilsson R. and Liu N. (2020), “Nuclear DNA damages generated by reactive oxygen molecules (ROS) under oxidative stress and their relevance to human cancers, including ionizing radiation-induced neoplasia part I: Physical, chemical and molecular biology aspects”, Radiation Medicine and Protection, Vol. 1/3(3), https://doi.org/10.1016/j.radmp.2020.09.002
Pendergrass, W. et al. (2010), “X-ray induced cataract is preceded by LEC loss, and coincident with accumulation of cortical DNA, and ROS; similarities with age-related cataracts”, Molecular vision, Vol. 16, Molecular Vision, United States, pp. 1496-1513
Platel A, Nesslany F, Gervais V, Claude N, Marzin D. (2011). Study of oxidative DNA damage in TK6 human lymphoblastoid cells by use of the thymidine kinase gene-mutation assay and the in vitro modified comet assay: Determination of No-Observed-Genotoxic-Effect-Levels. Mutat Res 726:151-159.
Poetsch, Anna R. (2020a), “The genomics of oxidative DNA damage, repair, and resulting mutagenesis”, Computational and structural biotechnology journal 2020, Vol. 18, Elsevier B.V., Netherlands https://doi.org/10.1016/j.csbj.2019.12.013
Poetsch, A. R. (2020b), “AP-Seq: A method to measure apurinic sites and small base adducts genome-wide”, The Nucleus, Springer US, New York, Sacca, S. C. et al. (2009), “Gene-environment interactions in ocular diseases”, Mutation research – fundamental and molecular mechanisms of mutagenesis, Vol. 667/1-2, Elsevier, Amsterdam, https://doi.org/10.1016/j.mrfmmm.2008.11.002
Schoenfeld, M. P. et al. (2012), “A hypothesis on biological protection from space radiation through the use of new therapeutic gases as medical counter measures”, Medical gas research, Vol. 2/1, BioMed Central Ltd, India, https://doi.org/10.1186/2045-9912-2-8
Smith C, O'Donovan M, Martin E. (2006). hOGG1 recognizes oxidative damage using the comet assay with greater specificity than FPG or ENDOIII. Mutagenesis 21:185-190.
Stohs, S. J. (1995), “The role of free radicals in toxicity and disease”, Journal of Basic and Clinical Physiology and Pharmacology, Vol. 6/3-4, Freund Publishing House Ltd, https://doi.org/10.1515/JBCPP.1995.6.3-4.205
Suman, S. et al. (2019), “Fractionated and acute proton radiation show differential intestinal tumorigenesis and DNA damage and repair pathway response in ApcMin/+ mice”, International Journal of Radiation Oncology, Biology, Physics, Vol. 105/3, Elsevier Inc, https://doi.org/10.1016/j.ijrobp.2019.06.2532
Swenberg J. et al. (2011). "Endogenous versus Exogenous DNA Adducts: Their Role in Carcinogenesis, Epidemiology, and Risk Assessment." Toxicol Sci 120:S130-S145.
Tangvarasittichai, O and S. Tangvarasittichai (2018), “Oxidative stress, ocular disease, and diabetes retinopathy”, Current Pharmaceutical Design, Vol. 24/40, Bentham Science Publishers, https://doi.org/10.2174/1381612825666190115121531
Turner, N. D. et al. (2002), “Opportunities for nutritional amelioration of radiation-induced cellular damage”, Nutrition, Vol. 18/10, Elsevier Inc, New York, https://doi.org/10.1016/S0899-9007(02)00945-0
Whitaker A, Schaich M, Smith MS, Flynn T, Freudenthal B. (2017). Base excision repair of oxidative DNA damage: from mechanism to disease. Front Biosci 22:1493-1522.
Wu, J. (2018), “Nucleotide-resolution genome-wide mapping of oxidative DNA damage by click-code-seq”, Journal of the American Chemical Society 2018, American Chemical Society, United States https://doi-org.proxy.bib.uottawa.ca/10.1021/jacs.8b03715
Xu, X. et al. (2008). “Fluorescence recovery assay for the detection of protein-DNA binding”, Analytical Chemistry, Vol. 80/14, https://doi.org/10.1021/ac8007016
Zhao M, Howard E, Guo Z, Parris A, Yang X. (2017). p53 pathway determines the cellular response to alcohol-induced DNA damage in MCF-7 breast cancer cells. PLoS One 12:e0175121.